prop-2-enethial (cpd25632) in ModelSEED biochemistry

formula C3H4S, charge 0, mass 72.0; SMILES C=CC=S; InChIKey GPRPXLGCWOJFQZ-UHFFFAOYSA-N

Synonyms: thioacrolein

MetaCyc CPD-9293

Consumed in:
- allylsulfenate + prop-2-enethial => Allicin (rxn25221)
- 4 prop-2-enethial <=> 2-vinyl-[4H]-1,3-dithin + 3-vinyl-[4H]-1,2-dithin (rxn25222)
- 2 prop-2-enethial <=> 2-vinyl-[4H]-1,3-dithin (rxn41302)
- 2 prop-2-enethial => 3-vinyl-[4H]-1,2-dithin (rxn48408)